Automatic matches of the figure's words to Homo sapiens gene names (unchecked): PIK3CA, PIK3CD, PIK3R5, ROCK1, PTEN, PIK3CB, ROCK2, PIK3R3, PIK3R4, PIK3CG, PIK3R6

Caption: The effective cell stiffness, and thus the direction of topotaxis, are governed by the interplay between two parallel signaling pathways diverging from the same input and converging on the same target, both activated by the biochemical input from the extracellular matrix: PI3K and ROCK (see text for details). The PI3K pathway decreases, and the ROCK pathway increases, the effective cell stiffness by regulating the cortical cytoskeleton. The relative balance of activity of these pathways determines the direction of topotaxis and can be affected by cell identity, genetic mutations, or application of pharmacological agents. The balancing interplay between these two pathways is partially affected by signaling cross talk.
Paper: Topotaxis: A New Mechanism of Directed Cell Migration in Topographic ECM Gradients. JinSeok Park, et al. Biophys J. 2018 Mar 27;114(6):1257-1263. PMC5883610, Figure 3
Pathway figure: Topotaxis: A New Mechanism of Directed Cell Migration in Topographic ECM Gradients.
